Pathway: tRNA modification
Organism: Burkholderia pseudomallei (strain K96243)

Class: tRNA modification

Member: tRNA-cytidine(32) 2-sulfurtransferase, gene ttcA (BPSL0314), UniProt Q63Y74, EC 2.8.1.-
  cytidine(32) in tRNA + S-sulfanyl-L-cysteinyl-[cysteine desulfurase] + AH2 + ATP => 2-thiocytidine(32) in tRNA + L-cysteinyl-[cysteine desulfurase] + A + AMP + diphosphate + H(+) [RHEA:57048]
  Cofactors: Mg(2+), [4Fe-4S] cluster
  Location: Cytoplasm
  Function: Catalyzes the ATP-dependent 2-thiolation of cytidine in position 32 of tRNA, to form 2-thiocytidine (s(2)C32). The sulfur atoms are provided by the cysteine/cysteine desulfurase (IscS) system.
  Evidence for the pathway: by sequence model
